Curated chemical-gene interactions, Comparative Toxicogenomics Database
Organism: Salmo salar

Effects on cell and tissue processes:
- the compound results in decreased viral genome replication, in Embryo, Nonmammalian, Cells, Cultured (PMID 27338445)
- the compound results in decreased viral release from host cell, in Embryo, Nonmammalian, Cells, Cultured (PMID 27338445)

Compound: GW 506033X (MeSH C000617853)
